Epop (MGI:MGI:2143991)
GO-CAM causal activity model. Organism: Mus musculus.

Annotated activities:
- Epop acts causally upstream of or within neuron fate commitment [mutant phenotype: PMID 23180766]
- Epop has protein binding; input Gtf2e2 [physical interaction: PMID 23180766]
- Epop has protein binding; input Suz12 [physical interaction: PMID 23180766]
- Epop has protein binding; input Eed [physical interaction: PMID 23180766]